KEGG pathway: Phenylalanine, tyrosine and tryptophan biosynthesis

49 reactions in ModelSEED biochemistry, ordered through shared intermediates.

1. rxn00490 | L-arogenate hydro-lyase (decarboxylating; L-phenylalanine-forming) | H+ + Pretyrosine => H2O + CO2 + L-Phenylalanine | EC 4.2.1.51, 4.2.1.91
2. rxn00487 | L-phenylalanine:NAD+ oxidoreductase (deaminating) | H2O + NAD + L-Phenylalanine <=> NADH + NH3 + H+ + Phenylpyruvate | EC 1.4.1.20; dG'0 10.0 +/- 0.6 kcal/mol (eQuilibrator)
3. rxn40284 | acetyl-CoA:phenylpyruvate C-acetyltransferase (thioester-hydrolysing, carboxymethyl-forming) | H2O + Acetyl-CoA + Phenylpyruvate => CoA + H+ + 2-Benzylmalic acid
4. rxn40285 | 2-benzylmalate hydro-lyase (3-benzylmalate-forming) | 2-Benzylmalic acid <=> 3-Benzylmalic acid | dG'0 1.8 +/- 0.2 kcal/mol (eQuilibrator)
5. rxn40286 | 3-benzylmalate:NAD+ oxidoreductase (decarboxylating) | NAD + 3-Benzylmalic acid <=> NADH + CO2 + 2-Oxo-4-phenylbutyric acid
6. rxn40287 | L-amino acid:2-oxo-4-phenylbutyric-acid aminotransferase | L-Amino acid + 2-Oxo-4-phenylbutyric acid <=> 2-Oxo acid + L-Homophenylalanine
7. rxn00525 | L-arogenate:NAD+ oxidoreductase | NAD + Pretyrosine => NADH + CO2 + L-Tyrosine | EC 1.3.1.43, 1.3.1.79
8. rxn00522 | L-Tyrosine:oxygen oxidoreductase (deaminating) | H2O + O2 + L-Tyrosine => NH3 + H2O2 + p-hydroxyphenylpyruvate | EC 1.4.3.2
9. rxn00527 | L-tyrosine:2-oxoglutarate aminotransferase | 2-Oxoglutarate + L-Tyrosine <=> L-Glutamate + p-hydroxyphenylpyruvate | EC 2.6.1.1, 2.6.1.5, 2.6.1.57, 2.6.1.9; dG'0 0.1 +/- 0.0 kcal/mol (openTECR)
10. rxn05036 | L-arogenate:2-oxoglutarate aminotransferase | 2-Oxoglutarate + Pretyrosine <=> L-Glutamate + Prephenate | EC 2.6.1.79; dG'0 -2.0 +/- 0.5 kcal/mol (eQuilibrator)
11. rxn01000 | prephenate hydro-lyase (decarboxylating; phenylpyruvate-forming) | H+ + Prephenate => H2O + CO2 + Phenylpyruvate | EC 4.2.1.51, 4.2.1.91
12. rxn00491 | L-phenylalanine:pyruvate aminotransferase | Pyruvate + L-Phenylalanine <=> L-Alanine + Phenylpyruvate | EC 2.6.1.58; dG'0 -0.1 +/- 0.5 kcal/mol (eQuilibrator)
13. rxn00493 | L-Phenylalanine:2-oxoglutarate aminotransferase | 2-Oxoglutarate + L-Phenylalanine <=> L-Glutamate + Phenylpyruvate | EC 2.6.1.1, 2.6.1.5, 2.6.1.57, 2.6.1.58, 2.6.1.9; dG'0 -0.0 +/- 0.0 kcal/mol (openTECR)
14. rxn00526 | L-arogenate:NADP+ oxidoreductase | NADP + Pretyrosine => NADPH + CO2 + L-Tyrosine | EC 1.3.1.78, 1.3.1.79
15. rxn16114 | L-tyrosine:pyruvate aminotransferase | Pyruvate + L-Tyrosine <=> L-Alanine + p-hydroxyphenylpyruvate | EC 2.6.1.58; dG'0 0.1 +/- 0.5 kcal/mol (eQuilibrator)
16. rxn16671 | L-Tyrosine:NAD+ oxidoreductase (deaminating) | H2O + NAD + L-Tyrosine <=> NADH + NH3 + H+ + p-hydroxyphenylpyruvate | EC 1.4.1.20; dG'0 10.1 +/- 0.6 kcal/mol (eQuilibrator)
17. rxn01270 | L-arogenate:2-oxoglutarate aminotransferase | Oxaloacetate + Pretyrosine <=> L-Aspartate + Prephenate | EC 2.6.1.57, 2.6.1.78; dG'0 0.4 +/- 0.5 kcal/mol (eQuilibrator)
18. rxn01268 | Prephenate:NAD+ oxidoreductase(decarboxylating) | NAD + Prephenate => NADH + CO2 + p-hydroxyphenylpyruvate | EC 1.3.1.12
19. rxn01332 | Phosphoenolpyruvate:D-erythrose-4-phosphate C-(1-carboxyvinyl)transferase (phosphate hydrolysing, 2-carboxy-2-oxoethyl-forming) | H2O + Phosphoenolpyruvate + D-Erythrose4-phosphate => Phosphate + DAHP | EC 2.5.1.54, 4.1.2.15; dG'0 -17.0 +/- 0.6 kcal/mol (eQuilibrator)
20. rxn02212 | 2-Dehydro-3-deoxy-D-arabino-heptonate 7-phosphate phosphate-lyase (cyclyzing) | DAHP => Phosphate + 5-Dehydroquinate | EC 4.2.3.4
21. rxn02213 | 3-Dehydroquinate hydro-lyase | 5-Dehydroquinate <=> H2O + 3-Dehydroshikimate | EC 4.2.1.10; dG'0 -1.3 +/- 0.5 kcal/mol (openTECR)
22. rxn01188 | 3-dehydroshikimate hydro-lyase | 3-Dehydroshikimate => H2O + Protocatechuate | EC 4.2.1.118
23. rxn01363 | L-quinate:NAD+ 3-oxidoreductase | NAD + Quinate <=> NADH + H+ + 5-Dehydroquinate | EC 1.1.1.24, 1.1.1.282; dG'0 3.3 +/- 0.0 kcal/mol (openTECR)
24. rxn04661 | L-quinate:NADP+ 3-oxidoreductase | NADP + Quinate <=> NADPH + H+ + 5-Dehydroquinate | EC 1.1.1.282; dG'0 3.2 +/- 2.1 kcal/mol (dGPredictor)
25. rxn01364 | Quinate:pyrroloquinoline-quinone 3-oxidoreductase | Pyrroloquinoline-quinone + Quinate => 5-Dehydroquinate + PQQH2 | EC 1.1.5.8, 1.1.99.25
26. rxn01739 | ATP:shikimate 3-phosphotransferase | ATP + Shikimate <=> ADP + H+ + 3-phosphoshikimate | EC 2.7.1.71; dG'0 -7.7 +/- 0.7 kcal/mol (eQuilibrator)
27. rxn02476 | Phosphoenolpyruvate:3-phosphoshikimate 5-O-(1-carboxyvinyl)-transferase | Phosphoenolpyruvate + 3-phosphoshikimate <=> Phosphate + 5-O--1-Carboxyvinyl-3-phosphoshikimate | EC 2.5.1.19; dG'0 -3.2 +/- 0.6 kcal/mol (eQuilibrator)
28. rxn01255 | 5-O-(1-Carboxyvinyl)-3-phosphoshikimate phosphate-lyase (chorismate-forming) | 5-O--1-Carboxyvinyl-3-phosphoshikimate => Phosphate + Chorismate | EC 4.2.3.5
29. rxn00726 | chorismate pyruvate-lyase (amino-accepting; anthranilate-forming) | NH3 + Chorismate => H2O + Pyruvate + H+ + Anthranilate | EC 4.1.3.27
30. rxn00791 | N-(5-Phospho-D-ribosyl)anthranilate:pyrophosphate phosphoribosyl-transferase | Anthranilate + PRPP => PPi + N-5-phosphoribosyl-anthranilate | EC 2.4.2.18
31. rxn02508 | N-(5-Phospho-beta-D-ribosyl)anthranilate ketol-isomerase | N-5-phosphoribosyl-anthranilate <=> 1-(2-carboxyphenylamino)-1-deoxyribulose 5-phosphate | EC 5.3.1.24; dG'0 -1.6 +/- 0.3 kcal/mol (eQuilibrator)
32. rxn02507 | 1-(2-Carboxyphenylamino)-1-deoxy-D-ribulose-5-phosphate carboxy-lyase(cyclizing) | H+ + 1-(2-carboxyphenylamino)-1-deoxyribulose 5-phosphate => H2O + CO2 + Indoleglycerol phosphate | EC 4.1.1.48
33. rxn01682 | (1S,2R)-1-C-(indol-3-yl)glycerol 3-phosphate D-glyceraldehyde-3-phosphate-lyase | Indoleglycerol phosphate <=> Glyceraldehyde3-phosphate + indol | EC 4.1.2.8, 4.2.1.20; dG'0 4.6 +/- 0.0 kcal/mol (openTECR)
34. rxn00474 | L-serine hydro-lyase (adding indole; L-tryptophan-forming) | L-Serine + indol => H2O + L-Tryptophan | EC 4.2.1.122, 4.2.1.20; dG'0 -11.6 +/- 0.3 kcal/mol (eQuilibrator)
35. rxn01964 | L-serine hydro-lyase [adding 1-C-(indol-3-yl)glycerol 3-phosphate; L-tryptophan and glyceraldehyde-3-phosphate-forming] | L-Serine + Indoleglycerol phosphate <=> H2O + L-Tryptophan + Glyceraldehyde3-phosphate | EC 4.2.1.20
36. rxn39985 | 2-oxopropanal:D-fructose 1,6-bisphosphate glycerone-phosphotransferase | D-fructose-1,6-bisphosphate + 2-Oxopropanal <=> Glyceraldehyde3-phosphate + 6-deoxy-5-ketofructose 1-phosphate | EC 2.2.1.11; dG'0 3.8 +/- 0.6 kcal/mol (eQuilibrator)
37. rxn15748 | R08568 | L-Aspartate4-semialdehyde + 6-deoxy-5-ketofructose 1-phosphate <=> Hydroxypyruvaldehyde phosphate + 2-Amino-3,7-dideoxy-D-threo-hept-6-ulosonic acid | EC 2.2.1.-, 2.2.1.10, 4.1.2.-
38. rxn15749 | R08569 | H2O + NAD + 2-Amino-3,7-dideoxy-D-threo-hept-6-ulosonic acid => NADH + NH3 + H+ + 5-Dehydroquinate | EC 1.4.1.-, 1.4.1.24
39. rxn01740 | Shikimate:NADP+ 3-oxidoreductase | NADP + Shikimate <=> NADPH + H+ + 3-Dehydroshikimate | EC 1.1.1.25, 1.1.1.282; dG'0 1.4 +/- 0.5 kcal/mol (openTECR)
40. rxn04662 | shikimate:NAD+ 3-oxidoreductase | NAD + Shikimate <=> NADH + H+ + 3-Dehydroshikimate | EC 1.1.1.-, 1.1.1.282; dG'0 3.6 +/- 0.4 kcal/mol (eQuilibrator)
41. rxn01742 | Shikimate:pyrroloquinoline-quinone 3-oxidoreductase | Pyrroloquinoline-quinone + Shikimate => PQQH2 + 3-Dehydroshikimate | EC 1.1.5.8, 1.1.99.25
42. rxn23417 | 6-deoxy-5-ketofructose 1-phosphate synthase | 2-Oxopropanal + D-fructose-1-phosphate <=> D-Glyceraldehyde + 6-deoxy-5-ketofructose 1-phosphate | EC 2.2.1.-, 2.2.1.11; dG'0 5.3 +/- 0.6 kcal/mol (eQuilibrator)
43. rxn00488 | L-Phenylalanine:oxygen oxidoreductase (deaminating) | H2O + O2 + L-Phenylalanine => NH3 + H2O2 + Phenylpyruvate | EC 1.4.3.2
44. rxn00727 | Chorismate pyruvate-lyase (amino-accepting) | L-Glutamine + Chorismate => Pyruvate + L-Glutamate + H+ + Anthranilate | EC 4.1.3.27
45. rxn01256 | Chorismate pyruvatemutase | Chorismate => Prephenate | EC 5.4.99.5
46. rxn01269 | Prephenate:NADP+ oxidoreductase(decarboxylating) | NADP + Prephenate => NADPH + CO2 + p-hydroxyphenylpyruvate | EC 1.3.1.13
47. rxn01315 | L-Phenylalanine,tetrahydrobiopterin:oxygen oxidoreductase (4-hydroxylating) | O2 + L-Phenylalanine + Tetrahydrobiopterin => H2O + L-Tyrosine + Dihydrobiopterin | EC 1.14.16.1
48. rxn40341 | chorismate pyruvate-hydrolase | H2O + Chorismate => Pyruvate + (4R,5R)-4,5-Dihydroxycyclohexa-1(6),2-diene-1-carboxylate | EC 3.3.2.13; dG'0 -10.2 +/- 0.7 kcal/mol (eQuilibrator)
49. rxn40351 | chorismate pyruvate-lyase (3-hydroxybenzoate-forming) | Chorismate => Pyruvate + 3-Hydroxybenzoate | EC 4.1.3.45